SLC9A3P3 (Homo sapiens): relations recorded in Comparative Toxicogenomics Database

SLC9A3P3 is affected by aristolochic acid A [PMID 33212167].